A human signalling or metabolic network element (an asterisk marks a variant)

Definition:
(THAP11+HCFC1+ZNF143) => MMACHC

Steps:
(1) (THAP11+HCFC1+ZNF143) induces expression of MMACHC.

Genes:
* THAP11; THAP domain containing 11 (GeneID 57215)
* HCFC1; host cell factor C1 (GeneID 3054)
* ZNF143; zinc finger protein 143 (GeneID 7702)
* MMACHC; metabolism of cobalamin associated C (GeneID 25974)

The network described above: Regulation of MMACHC expression
KEGG network element N01810, Homo sapiens
Type: Reference

Network maps:
* Cobalamin transport and metabolism (nt06538)

Pathways:
* Cobalamin transport and metabolism (hsa04980)

Diseases:
* Methylmalonic acidemia and hyperhomocysteinemia, cblX type (H02222)

References:
* Sloan JL et al. Disorders of Intracellular Cobalamin Metabolism. GeneReviews (1993)
* Chern T et al. Mutations in Hcfc1 and Ronin result in an inborn error of cobalamin metabolism and ribosomopathy. Nat Commun 13:134 (2022) doi:10.1038/s41467-021-27759-7
* Michaud J et al. HCFC1 is a common component of active human CpG-island promoters and coincides with ZNF143, THAP11, YY1, and GABP transcription factor occupancy. Genome Res 23:907-16 (2013) doi:10.1101/gr.150078.112
